Text mining of the figure suggests these Homo sapiens genes: PIK3CA, PIK3CB, PIK3CD, PIK3CG, PIK3R3, PIK3R4, PIK3R5, PIK3R6, PIK3R1, PIK3R2, AKT1, AKT2, AKT3, NOS3, ENO4

Caption: Proposed Mechanism of Tetrahydrocurcumin-Mediated Vasoprotection via the PI3K/AKT/eNOS Pathway. This figure was created with the assistance of the BioRender.com platform
Paper: Elucidating the vasoprotective mechanism of Tetrahydrocurcumin: from unbiased transcriptomic discovery to targeted validation of the PI3K/AKT pathway. Yi-Lin Chiu, et al. BMC Complement Med Ther. 2026;26(NA). PMC13203002, F10
Pathway figure: Tetrahydrocurcumin-Mediated Vasoprotection via the PI3K/AKT/eNOS Pathway
